Relations of Homo sapiens N-acetyl-beta-D-galactosaminyl-(1->3)-alpha-D-galactosyl-(1->4)-beta-D-galactosyl-(1->4)-beta-D-glucosylceramide in Recon X, through Pathway Commons
The pairs below are inferred automatically from reactions and complexes. Any citations are for those, not for the pair itself.

N-acetyl-beta-D-galactosaminyl-(1->3)-alpha-D-galactosyl-(1->4)-beta-D-galactosyl-(1->4)-beta-D-glucosylceramide is produced from UDP(3-) [PMID 2174888, 2551294]; UDP-N-acetyl-D-galactosamine(2-).
N-acetyl-beta-D-galactosaminyl-(1->3)-alpha-D-galactosyl-(1->4)-beta-D-galactosyl-(1->4)-beta-D-glucosylceramide is used to produce UDP(3-) [PMID 10506200]; beta-D-Galp-(1->3)-beta-D-GalpNAc-(1->3)-alpha-D-Galp-(1->4)-beta-D-Galp-(1->4)-beta-D-Glcp-(1<->1')-Cer.
N-acetyl-beta-D-galactosaminyl-(1->3)-alpha-D-galactosyl-(1->4)-beta-D-galactosyl-(1->4)-beta-D-glucosylceramide reacts with N-acetyl-D-galactosamine; UDP-D-galactose(2-); UDP-N-acetyl-D-galactosamine(2-) [PMID 10506200].